Subunit: EPS15
Organism: Homo sapiens

Complexes listed under this subunit:
EPS15, SGIP1 [PDB; PDB:5awt, PDB:5awu]
PTPN3, EPS15 [PDB; PDB:4s0g, PDB:4rh9, PDB:4rhg, PDB:4rh5]
Eps15-stonin2 complex: EPS15, STON2 [CORUM, Compleat, PDB; PMID 18200045; PDB:2jxc]